Relations of Homo sapiens D-glucitol in Recon X, through Pathway Commons
Pathway Commons derived these pairs by rule from the database's reactions. Any PMIDs belong to those reactions, and may not test the pair.

D-glucitol is produced from D-glucopyranose [PMID 9537432, 9823300, 12071861].
D-glucitol is used to produce D-fructose [PMID 14965227]; D-glucopyranose [PMID 9537432].